# compound 1 [PMID: 16821802]
Type: synthetic organic

Targets:
Haem oxygenase 1 [Hmox1] (inhibitor, inhibition; pIC50 6.1; rat; PMID 16821802)
Haem oxygenase 1 [HMOX1] (inhibitor, inhibition; pKi 5.8; human; PMID 16821802)
Haem oxygenase 2 [Hmox2] (inhibitor, inhibition; pIC50 3.5; rat; PMID 16821802)